11 reactions in ModelSEED biochemistry, ordered through shared intermediates.

1. D-Lactate + ETR-Quinones <=> Pyruvate + ETR-Quinols
  DLACTDEHYDROGFAD-RXN.c, rxn19575; EC 1.1.-.-
2. D-Lactate + Vitamin K1 <=> Pyruvate + Phytonadiol
  DLACTDEHYDROGFAD-RXN.c.metaexp.2-METHYL-3-PHYTYL-14-NAPHTHOQUINONE_CPD-12831, rxn36705; EC 1.1.-.-
3. D-Lactate + 2-Demethylmenaquinone 8 <=> Pyruvate + 2-Demethylmenaquinol 8
  DLACTDEHYDROGFAD-RXN.c.metaexp.CPD-12115_DEMETHYLMENAQUINONE, rxn36706; EC 1.1.-.-
4. D-Lactate + Ubiquinone-8 => Pyruvate + Ubiquinol-8
  DLACTDEHYDROGFAD-RXN.c.metaexp.CPD-9956_UBIQUINONE-8, rxn08783; EC 1.1.-.-, 1.1.2.4, 1.1.5.-
5. O2 [inside] + 4 H+ [inside] + 2 Ubiquinol-8 [inside] => 2 H2O [inside] + 4 H+ [outside] + 2 Ubiquinone-8 [inside]
  ubiquinol oxidase, rxn12494; EC 1.10.3.-
6. D-Lactate + Ubiquinone-9 => Pyruvate + ubiquinol(9)
  DLACTDEHYDROGFAD-RXN.c.metaexp.CPD-9957_UBIQUINONE-9, rxn36707; EC 1.1.-.-
7. O2 [inside] + 4 H+ [inside] + 2 ubiquinol(9) [inside] => 2 H2O [inside] + 4 H+ [outside] + 2 Ubiquinone-9 [inside]
  ubiquinol oxidase, rxn37452; EC 1.10.3.-
8. D-Lactate + Ubidecarenone => Pyruvate + ubiquinol(10)
  DLACTDEHYDROGFAD-RXN.c.metaexp.CPD-9958_UBIQUINONE-10, rxn36708; EC 1.1.-.-
9. O2 [inside] + 4 H+ [inside] + 2 ubiquinol(10) [inside] => 2 H2O [inside] + 4 H+ [outside] + 2 Ubidecarenone [inside]
  ubiquinol oxidase, rxn37453; EC 1.10.3.-
10. O2 [inside] + 5 H+ [inside] + 2 Ubiquinols [inside] <=> 2 H2O [inside] + 5 H+ [outside] + 2 Ubiquinones [inside]
  unnamed reaction, rxn44766
11. D-Lactate + Ubiquinones <=> Pyruvate + Ubiquinols
  unnamed reaction, rxn45887; EC 1.1.5.12

Name of this MetaCyc pathway: D-lactate to cytochrome bo oxidase electron transfer
Classes: Aerobic Respiration; Electron Transfer; ; Generation of Precursor Metabolite and Energy